Relations of Homo sapiens AK4 in Comparative Toxicogenomics Database, through Pathway Commons
This database curates links between chemicals and genes. Its gene-to-gene pairs are inferred by rule, often only because both genes are linked to the same chemical, so the cited papers may not show a direct effect.

AK4 has its expression controlled by FGF2 [PMID 37664457]; INS [PMID 28628672]; NOG [PMID 27188386].
AK4 is affected by 17beta-estradiol [PMID 23019147, 31614463, 32145629]; 17beta-hydroxy-5alpha-androstan-3-one [PMID 29581250]; 3-isobutyl-1-methyl-7H-xanthine [PMID 28628672]; 4,4'-sulfonyldiphenol [PMID 31601247, 34186270]; 5-aza-2'-deoxycytidine [PMID 23300844]; Bisphenol B [PMID 34186270]; CGP 52608 [PMID 28238834]; Cuprizon [PMID 34122009]; N(alpha)-methyl-L-tryptophan [PMID 31054353]; N-methyl-4-phenylpyridinium [PMID 24810058]; S-(1,2-dichlorovinyl)-L-cysteine [PMID 35811015]; acrylamide [PMID 32763439]; adefovir pivoxil [PMID 25596134]; aflatoxin B1 [PMID 27153756]; all-trans-retinoic acid [PMID 15498508, 21934132, 33167477]; aristolochic acid A [PMID 33212167]; beauvericin [PMID 31100301]; benzo[a]pyrene [PMID 19770486, 27195522, 27901495, 32234424]; benzo[a]pyrene diol epoxide I [PMID 20382639]; beta-naphthoflavone [PMID 32858204]; bis(2-ethylhexyl) phthalate [PMID 31163220]; bisphenol A [PMID 21786754, 25181051, 30903817, 31601247, 34186270, 37567409]; bisphenol F [PMID 28628672, 34186270]; butanal [PMID 26079696]; cadmium dichloride [PMID 25596134].
AK4 is affected by chloroacetaldehyde [PMID 25596134]; chromium(6+) [PMID 30690063]; cidofovir anhydrous [PMID 25596134]; cisplatin [PMID 23300844, 25596134, 27392435]; cobalt dichloride [PMID 22202117, 23824090, 24356939, 24386269]; copper(II) sulfate [PMID 19549813]; cyclosporin A [PMID 25562108]; dexamethasone [PMID 28628672]; diazinon [PMID 22964155]; dioxygen [PMID 20880076, 25596134, 26516004, 27292261]; dorsomorphin [PMID 27188386]; doxorubicin [PMID 16243910, 26873546, 29803840]; enniatin [PMID 31100301]; entinostat [PMID 26272509, 27188386]; folic acid [PMID 17320366]; fulvestrant [PMID 31601247]; genistein [PMID 12075121, 23019147]; haloperidol [PMID 34122009]; hexachlorocyclohexane [PMID 24356939]; ibuprofen [PMID 25596134]; ifosfamide [PMID 25596134]; indometacin [PMID 28628672]; ivermectin [PMID 32959892]; lipopolysaccharide [PMID 35811015]; methylmercury chloride [PMID 23179753, 23458150, 27188386, 28001369].
AK4 is affected by paracetamol [PMID 25704631, 26690555, 29067470]; perfluorooctanoic acid [PMID 26879310]; phenobarbital [PMID 35881160]; phenylmercury acetate [PMID 26272509, 27188386]; quercetin [PMID 19729006]; silicon dioxide [PMID 25895662]; sodium arsenite [PMID 28589171]; sunitinib [PMID 31533062]; tamibarotene [PMID 15498508]; thapsigargin [PMID 22378314]; thimerosal [PMID 27188386]; trichostatin A [PMID 15901671, 24935251]; tunicamycin [PMID 22378314]; urethane [PMID 28818685]; valproic acid [PMID 15901671, 23179753, 24383497, 25064622, 25192806, 25979313 and 5 more]; vorinostat [PMID 27188386]; zinc dichloride [PMID 22202117].
AK4 is in a complex with RORA.